# post-GPI attachment to proteins factor 4
KEGG ortholog K26235
Symbol: PGAP4, TMEM246

Reactions catalysed:
- UDP-N-acetyl-D-galactosamine + G13046 <=> UDP + G13350 (R13390)

Pathways:
- Glycosylphosphatidylinositol (GPI)-anchor biosynthesis (map00563)
- Metabolic pathways (map01100)

Functional classification:
- KEGG Orthology (KO) > Brite Hierarchies > Protein families: genetic information processing > Membrane trafficking
- Membrane trafficking > Endoplasmic reticulum (ER) - Golgi transport > Others > Post-GPI attachment to proteins factors (PGAP)

Genes in model organisms:
- Homo sapiens (human): PGAP4
- Mus musculus (house mouse): Pgap4
- Rattus norvegicus (rat): Pgap4
- Danio rerio (zebrafish): pgap4

References:
- Hirata T et al. Identification of a Golgi GPI-N-acetylgalactosamine transferase with tandem transmembrane regions in the catalytic domain. Nat Commun 9:405 (2018) doi:10.1038/s41467-017-02799-0
